# bifunctional glycosyltransferase PgtA
KEGG ortholog K12245
Symbol: PGTA
EC: 2.4.1.-, 2.4.1.69
